Regulon: ASG1 regulon
Organism: Saccharomyces cerevisiae S288c
Source: YEASTRACT+
Targets: 258 genes: 0 with DNA binding evidence, 258 with expression evidence, 0 with both
Sign: positive means that the factor raises the gene's expression
Systematic name: YIL130W
Product: Asg1p

Northern blot - wt vs TF mutant (indirect evidence; Scherz 2014, PMID 25009170). Strain S288c. Condition: DELTAasg1 grown for 96 hr in square 120-mm · 120-mm Petri dishes in Synthetic complete (SC) media and amino acids: adenine sulfate 20 mg/liter; uracil 38 mg/liter; Lhistidine 38 mg/liter; L-arginine 38 mg/liter; L-tryptophan 38 mg/liter; L-methoinine 38 mg/liter; L-tyrosine 15 mg/liter; L-leucine 57 mg/liter;L-isoleucine 57 mg/liter; L-lysine 57 mg/liter; L-phenylalanine 48 mg/liter; L-valine 57 mg. Genes positively regulated (1):
FLO11

Microarray analysis - WT vs TF Deletion (indirect evidence; Reimand 2010, PMID 20385592). Strain BY4741; S288C; R1158. Condition: Standard YPD conditions Dataset ewxtracted from The Longhorn Array Database (LAD). Transcription factor gene deletion. Genes negatively regulated (75):
PHO5, OM14, PHO89, BIK1, AGP1, PMP1, SDH4, ATP5, HXT7, RPL12B, PHO8, HYP2, VTC1, YGL188C, COX4, AGA2, RPN14, CLD1, QCR9, YCH1, QCR10, SPL2, ARO9, SOL3, POG1,
MMF1, TIR3, ELO1, SYS1, VPS55, OXP1, SDH3, YKL070W, VPS501, ORC3, YLR112W, YLR140W, ASP3-1, PNP1, CRR1, YLR230W, ATG33, RPS22B, COX8, YLR415C, YML122C, HXT2, SPO20, MSS1, RCH1,
SPG5, ALG9, COX5A, COG6, YNR066C, YOL107W, LDS2, YOR008C-A, ERP4, MCP1, IRC13, YOR268C, ATP15, MDL2, ATG41, VMA11, ODC1, GRX5, LEE1, MRX11, PRE2, GLD1, ZTA1, ARP4, YJL064W

Microarray analysis - WT vs TF Deletion (indirect evidence; Reimand 2010, PMID 20385592). Strain BY4741; S288C; R1158. Condition: Standard YPD conditions Dataset ewxtracted from The Longhorn Array Database (LAD). Transcription factor gene deletion. Genes positively regulated (182):
RRT2, RRP7, RVS161, CDC50, TRM8, SAS10, YDL129W, NAT1, MIX14, TRM1, ATC1, UME6, YDR222W, HEL2, RNH202, RRP45, HIM1, FCF1, SVF1, MRP1, RAD23, SMB1, TPA1, UBC6, YCK3,
MYG1, MRF1, NSA1, LCL3, KXD1, YGL039W, TIM21, LST7, DRN1, MAL13, RIM101, PCL5, PAL2, YCK1, CRP1, ERG9, RPN10, ASG1, EFM4, AGE2, DSN1, YVH1, NRE1, NUC1, ERG20,
SFH5, GZF3, KCH1, BAT2, DBR1, RMA1, DHR2, ANR2, MAK11, MRT4, RPC37, OAF3, SKG1, PSR1, NOC3, SED5, ICT1, TOS4, HCR1, PWP1, UCC1, GPN3, NEJ1, YLR297W, NMA1,
YLR345W, BER1, MAG2, CNA1, FPR4, ERO1, UTP14, TAF4, YMR027W, SAM37, AEP1, LAF1, RRB1, SIP5, FDO1, TIF34, DDR48, YMR173W-A, RTP1, GYL1, DML1, ERG8, HAS1, YMR290W-A, PHA2,
PUS4, YNL266W, PDR17, DSL1, GIS2, YNL234W, IPI3, NOP13, YNL120C, YNL108C, POL1, APP1, MKS1, GCD10, BDP1, RLP7, RPC34, VPS27, URK1, SEC12, BUD17, ARC35, DBP6, DCP1, PFK27,
PAP2, SKM1, INP54, TSR4, SFM1, HIR2, CKB2, WHI2, DBP5, ETT1, UFE1, RKI1, SPP2, BFR1, NOC2, NPT1, SEC63, YTM1, MOD5, RRS1, YOR296W, FRT1, RPA190, YOR342C, TYE7,
MSC6, HAP5, NDD1, ATF1, APM1, BBP1, HRR25, NIP100, PRM4, TFB2, VPS30, SEN54, GCR1, RGL1, TIM50, TRM44, SWI1, SUT2, GLN1, TIF5, TAH18, SEC8, TFB4, ISR1, TIF3,
RBG1, KIP1, PIN4, PEP8, YDR365W-B, YIL080W, YOR343W-B
